Type: protein
Organism: Homo sapiens

Curated causal relations that act on it:
TRIM58 (E3 ubiquitin-protein ligase TRIM58) destabilizes [this protein] by polyubiquitination.
  Evidence (PMID 25241935; in vitro): Trim58 ubiquitinates dynein and promotes its proteasomal degradation. Trim58 binds DIC directly, polyubiquitinates it in vitro, and induces proteasomal degradation of the dynein holocomplex in vivo.

MAPK1 (Mitogen-activated protein kinase 1) acts, with unknown effect, on [this protein] by phosphorylation at Ser87 (YWVPPPMsPSSKSVS).
  Evidence (PMID 22028470; Mus musculus): We have optimized a chemical genetic system using analog-sensitive ERK2, a form of ERK2 engineered to use an analog of adenosine 5'-triphosphate (ATP), to tag and isolate ERK2 substrates in vitro. This approach identified 80 proteins phosphorylated by ERK2, 13 of which are known ERK2 substrates. With this improved methodology, we detected 98 sites directly phosphorylated by ERK2 on 80 proteins from NIH 3T3-L1 fibroblasts. Thirteen of these proteins are known substrates and the rest represent previously unknown kinase/substrate interactions. (table1)

Regulated entity: DYNC1I2
Identifier: Q13409
Protein name: Cytoplasmic dynein 1 intermediate chain 2